PIGK
Organism: Homo sapiens
Identifier: Q92643
Protein name: GPI-anchor transamidase

Regulation collected from pathway and interaction resources:
PIGS (GPI-anchor transamidase component PIGS) activates PIGK [HINT, SIGNOR; PMID 11483512, 12802054, 26496610, 35165458, 35551457, 37684232]
AR (Androgen receptor) regulates transcription of PIGK [HTRIdb; PMID 20610535]
Binding partners, no direction known: ALPP [HINT, HPRD, SPIKE; PMID 11278620, 12616539, 16189514]; GPAA1 [BioGRID, HINT, HPRD, IntAct, SPIKE; PMID 10793132, 11483512, 33961781, 35165458, 35551457, 37684232, 12052837, 16189514]; PIGT [HINT, HPRD, IntAct; PMID 11483512, 12582175, 33961781, 35165458, 35551457, 37684232]

Intercellular roles and location: intracellular, transmembrane, transmembrane predicted